Organism: Pseudomonas aeruginosa PAO1
Location: Cytoplasmic
General function: Replication, recombination and repair
Specific function: Participates in initiation and elongation during chromosome replication; it exhibits DNA-dependent ATPase activity and contains distinct active sites for ATP binding, DNA binding, and interaction with dnaC protein, primase, and other prepriming proteins

Protein: Replicative DNA helicase (dnaB, PA4931)